SF3A1: pathway-derived functional interactions
Reactome functional interaction network. Organism: Homo sapiens.

SF3A1 acts on [catalysis, same complex, shared input] ACIN1, AQR, BCAS2, BUD13, BUD31, CCDC12, CDC5L, CRNKL1, CTNNBL1, CWC15, CWC22, CWC25, CWC27, DHX16, DHX38, EIF4A3, GPKOW, HSPA8, ISY1, MFAP1, PLRG1, PNN, PPIE, PPIL1, PPIL2, PPIL3, PRCC, PRPF19, PRPF38A, RBM22, RBMX2, RNF113A, RNPS1, SAP18, SNIP1, SNW1, UBL5, WBP4, XAB2, ZMAT2, ZNF830.
SF3A1 acts on [catalysis, shared input] CASC3, DHX35, GPATCH1, MAGOH, MAGOHB, NSRP1, PPIG, PPIL4, PPWD1, RBM8A, SYF2, UPF3B, WDR70, YJU2.
SF3A1 acts on and is acted on by [catalysis, same complex, shared input] PQBP1, WBP11.
SF3A1 is acted on by [catalysis, same complex, shared input] DDX5, DHX9, FUS, GTF2F1, GTF2F2, HNRNPA1, HNRNPA2B1, HNRNPA3, HNRNPC, HNRNPD, HNRNPF, HNRNPH1, HNRNPH2, HNRNPK, HNRNPL, HNRNPM, HNRNPR, HNRNPU, HTATSF1, NCBP1, NCBP2, PCBP1, PCBP2, POLR2A, POLR2B, POLR2C, POLR2D, POLR2E, POLR2F, POLR2G, POLR2H, POLR2I, POLR2J, POLR2K, POLR2L, PRPF40A, PTBP1, RBM10, RBM25, RBM39, RBMX, SNRNP70, SNRPA, SNRPB, SNRPC, SNRPD1, SNRPD2, SNRPD3, SNRPE, SNRPF, SNRPG, SRRM2, SRRT, SRSF1, SRSF10, SRSF11, SRSF12, SRSF2, SRSF3, SRSF4, SRSF5, SRSF6, SRSF7, SRSF8, SRSF9, SUGP1, TRA2B, U2AF1, U2AF1L4, U2AF2, YBX1.
SF3A1 is acted on by [catalysis, shared input] LUC7L3, RBM7, SF1.
SF3A1 is functionally linked, without direction, to [same complex, shared input] ALYREF, CCAR1, CDC40, DDX23, DDX39B, DNAJC8, EFTUD2, IK, LSM2, LSM3, LSM4, LSM5, LSM6, LSM7, LSM8, MTREX, PPIH, PPP1R8, PRP4K, PRPF3, PRPF31, PRPF4, PRPF6, PRPF8, RBM42, RBM5, SART1, SMU1, SNRNP200, SNRNP27, SNRNP40, SNU13, SRRM1, TCERG1, TXNL4A, USP39.
SF3A1 is functionally linked, without direction, to [same complex] CD2BP2, CHERP, CLP1, CPSF1, CPSF2, CPSF3, CPSF4, CPSF6, CPSF7, CSTF1, CSTF2, CSTF2T, CSTF3, DDX42, DDX46, DHX15, ELAVL1, ELAVL2, FIP1L1, HNRNPA0, HNRNPUL1, NUDT21, PABPN1, PAPOLA, PCF11, PHF5A, PUF60, RBM17, SF3A2, SF3A3, SF3B1, SF3B2, SF3B3, SF3B4, SF3B5, SF3B6, SMNDC1, SNRPA1, SNRPB2, SNRPN, SYMPK, U2SURP, WDR33.